MNXR159578: reaction in the MetaNetX namespace

Reaction: UDP (MNXM1102128) + Midazolam-glucuronide (MNXM744791) = UDP-alpha-D-glucuronate (MNXM1104890) + H(+) (MNXM1) + midazolam (MNXM62123)
Mass and charge balanced.
Compounds:
- UDP (MNXM1102128; chebi:58223), C9H11N2O12P2, charge -3, SMILES O=C1C=CN([C@@H]2O[C@H](COP(=O)([O-])OP(=O)([O-])[O-])[C@@H](O)[C@H]2O)C(=O)N1
- Midazolam-glucuronide (MNXM744791; biggM:mdzglc), C24H22ClFN3O6, charge 1, SMILES CC1=[N+](C2OC(C(=O)O)C(O)C(O)C2O)C=C2CN=C(C3=CC=CC=C3F)C3=CC(Cl)=CC=C3N21
- UDP-alpha-D-glucuronate (MNXM1104890; chebi:58052), C15H19N2O18P2, charge -3, SMILES O=C1C=CN([C@@H]2O[C@H](COP(=O)([O-])OP(=O)([O-])O[C@H]3O[C@H](C(=O)[O-])[C@@H](O)[C@H](O)[C@H]3O)[C@@H](O)[C@H]2O)C(=O)N1
- H(+) (MNXM1; mnx:PROTON), H, charge 1, SMILES [H+]
- midazolam (MNXM62123; chebi:6931), C18H13ClFN3, charge 0, SMILES CC1=NC=C2CN=C(C3=CC=CC=C3F)C3=C(C=CC(Cl)=C3)N21

The same reaction in each source database:
- BiGG MDZGLChr: UDP C9H11N2O12P2 + Midazolam-glucuronide = UDP-D-glucuronate + Midazolam
- VMH MDZGLChr: UDP-D-glucuronate + Midazolam => UDP + Midazolam-Glucuronide
